Pyruvophenone <=> Cathinone
KEGG reaction R09089

Equation:
Pyruvophenone <=> Cathinone

Compounds:
Cathinone (C08301, C9H11NO)
Pyruvophenone (C17268, C9H8O2)

Substrate-product pairs:
Cathinone / Pyruvophenone (RC02429)

Pathways:
Biosynthesis of various alkaloids (map00996)
Metabolic pathways (map01100)
Biosynthesis of secondary metabolites (map01110)

Enzymes:
(EC 2.6.1.-)
